Pathway figure: Biochemical pathway in neutrophils showing the signaling cascade and the effects related to DAG and PA activation
Paper: DGKα in Neutrophil Biology and Its Implications for Respiratory Diseases. Gianluca Baldanzi, et al. Int J Mol Sci. 2019 Nov;20(22):5673. PMC6887790, Figure 4
Possible Homo sapiens genes, matched automatically to the figure's text: CXCL8, CXCR1, CXCR2, 100187907

Caption: Biochemical pathway in neutrophils showing the signaling cascade and the effects related to DAG and PA activation. DAG: Diacylglycerol; DGK: Diacylglycerol kinase; PA: Phosphatidic acid; PLD: Phospholipase D; PKC: Protein kinase C; Arp3: Actin-related protein 3; CXCL8: C-X-C motif chemokine ligand-8 CXCR1: C-X-C motif chemokine receptor-1; CXCR2: C-X-C motif chemokine receptor-2.
